A compound

## Properties
* Formula: C18H22FN5O8S
* Exact mass: 487.1173
* Mol weight: 487.46

## Classification
* Pesticides > Pesticides > Herbicides > Sulfonylurea herbicides

The compound described above: Flucetosulfuron
KEGG compound C18429

## Cross-references
* CAS: 412928-75-7
* PubChem: 124489103
